Regulon: PaaR regulon
Organism: Rhizobium sp. NGR234
Source: RegPrecise 3
Regulator type: Transcription factor
Regulation mode: repressor
Size: 13 genes in 3 operons
Method: comparative genomics reconstruction; positions are relative to the first gene's start codon
Biological process: Phenylacetic acid degradation
Effector: Phenylacetyl-CoA
Regulator family: TetR
Regulator locus tag: NGR_c26120
Regulog: PaaR - Rhizobiales

Regulated operons:
Operon paaF-paaY-paaK-paaR
  Site: ATTGACTGACCGGTCGGTTTAT at -70 (score 6.5)
  paaF (NGR_c26090): Enoyl-CoA hydratase (EC 4.2.1.17)
  paaY (NGR_c26100): thioesterase superfamily protein
  paaK (NGR_c26110): Phenylacetate-coenzyme A ligase (EC 6.2.1.30)
  paaR (NGR_c26120): Transcriptional regulator of phenylacetic acid degradation, TetR family
Operon blr2890-paaA-paaB-paaC-paaD-paaE-NGR_c26140-paaZ
  Site: TCTGACCGATCGGTCGGTTAAT at -53 (score 5.7)
  blr2890 (NGR_c26200): putative beta-ketoadipyl CoA thiolase
  paaA (NGR_c26190): Phenylacetate-CoA oxygenase, PaaA subunit
  paaB (NGR_c26180): Phenylacetate-CoA oxygenase, PaaB subunit
  paaC (NGR_c26170): Phenylacetate-CoA oxygenase, PaaC subunit
  paaD (NGR_c26160): Phenylacetate-CoA oxygenase, PaaD subunit
  paaE (NGR_c26150): Probable phenylacetic acid degradation NADH oxidoreductase paaE (EC 1.-.-.-)
  NGR_c26140: ring-oxidation complex protein 1 in the phenylacetic acid catabolism pathway
  paaZ (NGR_c26130): Aldehyde dehydrogenase (EC 1.2.1.3), PaaZ
Operon paaG
  Site: ATAAACCGACCGGTCAGTCAAT at -51 (score 6.5)
  paaG (NGR_c26080): Enoyl-CoA hydratase (EC 4.2.1.17)
